Pathway figure: AMPK in cardiovascular diseases and NAFLD [178,179]:AMPK acts as a central regulator of cellular energy homeostasis and exerts protective effects in cardiovascular and NAFLD
Paper: The role of AMPK signaling pathway in the pathogenesis of type 2 diabetes mellitus with its complications and related metabolic disorders. Kibur Hunie Tesfa, et al. Metabol Open. 2025 Dec;28(NA). PMC12492012, F8
Automatic matches of the figure's words to Homo sapiens gene names (unchecked): ACACA, BMS1, ACACB, FAS, FASN, NOS3, ENO4, ATP8A2, APRT, MFAP1, WDTC1, PCK2, G6PC1, G6PC2, G6PC3, NFKB1

Caption: The role of AMPK in cardiovascular diseases and NAFLD [178,179]:AMPK acts as a central regulator of cellular energy homeostasis and exerts protective effects in cardiovascular and NAFLD. In cardiovascular diseases, its activation stimulates endothelial nitric oxide synthase (eNOS), promotes vascular relaxation, reduces oxidative stress, and suppresses pro-inflammatory signaling pathways such as NF-κB. AMPK also optimizes cardiac metabolism by enhancing fatty acid oxidation, and preventing lipid accumulation, which collectively protect against cardiac hypertrophy, ischemia-reperfusion injury, and heart failure. In NAFLD, AMPK activation decreases hepatic lipogenesis by downregulating SREBP-1c and ACC, and attenuates inflammatory and fibrotic responses. Overall, AMPK re-establishes metabolic balance, supports mitochondrial health, and reduces oxidative as well as inflammatory stress, thereby slowing the progression of cardiovascular complications and fatty liver disease
